Type: protein
Organism: Homo sapiens

Targets:
[this protein] up-regulates the quantity of α-D-glucosyl-glycogenin (complex) by chemical modification. PMID 26882899
[this protein] down-regulates the quantity of UDP-alpha-D-glucose(2-) (chemical) by chemical modification. PMID 26882899

Regulator: GYS2
Identifier: P54840
Protein name: Glycogen [starch] synthase, liver